MNXR118409: reaction in the MetaNetX namespace

Reaction: S-adenosyl-L-homocysteine + 7,3',5'-O-trimethylmyricetin + H(+) = S-adenosyl-L-methionine + syringetin
Mass and charge balanced.
Compounds:
- S-adenosyl-L-homocysteine (MNXM1102167; chebi:57856), C14H20N6O5S, charge 0, SMILES NC1=NC=NC2=C1N=CN2[C@@H]1O[C@H](CSCC[C@H]([NH3+])C(=O)[O-])[C@@H](O)[C@H]1O
- 7,3',5'-O-trimethylmyricetin (MNXM114606; chebi:194069), C18H15O8, charge -1, SMILES COC1=CC2=C(C(=O)C([O-])=C(C3=CC(OC)=C(O)C(OC)=C3)O2)C(O)=C1
- H(+) (MNXM1; mnx:PROTON), H, charge 1, SMILES [H+]
- S-adenosyl-L-methionine (MNXM1363767; chebi:59789), C15H23N6O5S, charge 1, SMILES C[S+](CC[C@H]([NH3+])C(=O)[O-])C[C@H]1O[C@@H](N2C=NC3=C2N=CN=C3N)[C@H](O)[C@@H]1O
- syringetin (MNXM2733; chebi:58412), C17H13O8, charge -1, SMILES COC1=CC(C2=C([O-])C(=O)C3=C(C=C(O)C=C3O)O2)=CC(OC)=C1O
EC numbers: 2.1.1

The same reaction in each source database:
- MetaCyc RXN-13919: S-adenosyl-L-methionine + syringetin => 7,3',5'-trimethylmyricetin + S-adenosyl-L-homocysteine
- Rhea 74735: syringetin + S-adenosyl-L-methionine = 7,3',5'-O-trimethylmyricetin + S-adenosyl-L-homocysteine + H(+)
- ModelSEED rxn44065: S-Adenosyl-L-methionine + Syringetin = S-Adenosyl-homocysteine + 7,3',5'-trimethylmyricetin
